Reaction: diphosphate (MNXM11) + Phosphatidylglycerol dioctadec-11-enoyl (MNXM162552) + AMP (MNXM728294) = 2-Acyl-sn-glycero-3-phosphoglycerol octadec-11-enoyl (MNXM146500) + ATP (MNXM3) + octadecenoate (MNXM65309)
Not balanced or not checked.

The same reaction in each source database:
- ModelSEED: ATP + octadecenoate + 2-Acyl-sn-glycero-3-phosphoglycerol octadec-11-enoyl = PPi + AMP + H+ + Phosphatidylglycerol dioctadec-11-enoyl

Names: 2-acyl-glycerophospho-glycerol acyltransferase (n-C18:1); 2AGPGAT181; acyl-[acyl-carrier-protein]--phospholipid O-acyltransferase
EC numbers: 2.3.1.40 (acyl-[acyl-carrier-protein]--phospholipid O-acyltransferase)
Source identifiers: ModelSEED rxn07966
MetaNetX MNXR135710
